Organism: Mus musculus

Receptors in cell-cell communication lists:
- Q91YU7: listed by OmniPath ligrecextra; inhibition; PMID 21900405, 16474430, 17934056, 20519943, 2190045, 14557817
- Tgfb1 (Transforming growth factor beta-1 proprotein): listed by OmniPath ligrecextra; inhibition; PMID 21900405, 16474430, 17934056, 20519943, 2190045, 14557817
- Tgfb2 (Transforming growth factor beta-2 proprotein): listed by OmniPath ligrecextra; inhibition; PMID 21900405, 16474430, 17934056, 20519943, 2190045, 14557817

Ligand: Emilin1
Protein name: EMILIN-1